EC 1.14.13 (BRENDA)
BRENDA pathways: aerobic toluene degradation; carotenoid biosynthesis
KEGG pathways: Aminobenzoate degradation; Biosynthesis of secondary metabolites; Biosynthesis of type II polyketide products; Brassinosteroid biosynthesis; Caffeine metabolism; Carotenoid biosynthesis; Chloroalkane and chloroalkene degradation; Chlorocyclohexane and chlorobenzene degradation; Diterpenoid biosynthesis; Flavonoid biosynthesis; Glucosinolate biosynthesis; Histidine metabolism; Isoflavonoid biosynthesis; Isoquinoline alkaloid biosynthesis; Limonene and pinene degradation; Microbial metabolism in diverse environments; Naphthalene degradation; Phenylpropanoid biosynthesis; Polycyclic aromatic hydrocarbon degradation; Stilbenoid, diarylheptanoid and gingerol biosynthesis; Tryptophan metabolism; Ubiquinone and other terpenoid-quinone biosynthesis
MetaCyc pathways: (+)-pisatin biosynthesis; (3E)-4,8-dimethylnona-1,3,7-triene biosynthesis I; 2,2'-dihydroxybiphenyl degradation; 2,2'-dihydroxyketocarotenoids biosynthesis; 2,4,5-trichlorophenoxyacetate degradation; 2,4-xylenol degradation to protocatechuate; 2-isopropylphenol degradation; 2-propylphenol degradation; 3-(4-sulfophenyl)butanoate degradation; 3-amino-4,7-dihydroxy-coumarin biosynthesis; 3-hydroxy-4-methyl-proline biosynthesis; 3-hydroxyquinaldate biosynthesis; 4-toluenesulfonate degradation I; 5,5'-dehydrodivanillate degradation; 8-O-methylfusarubin biosynthesis; Amaryllidacea alkaloids biosynthesis; FR-900098 and FR-33289 antibiotics biosynthesis; L-histidine degradation VI; alkane oxidation; alliin metabolism; alpha-tomatine biosynthesis; anditomin biosynthesis; antimycin biosynthesis; apicidin F biosynthesis; apicidin biosynthesis; aspyridone A biosynthesis; astaxanthin biosynthesis (bacteria, fungi, algae); aurachin A, B, C and D biosynthesis; aurachin RE biosynthesis; aurofusarin biosynthesis; bacilysin biosynthesis; baicalein metabolism; bikaverin biosynthesis; butane degradation; caffeine degradation I (main, plants); calystegine biosynthesis; cembratrienediol biosynthesis; colchicine biosynthesis; crotonosine biosynthesis; cutin biosynthesis; dehydroabietic acid biosynthesis; diadinoxanthin and diatoxanthin interconversion; diazepinomicin biosynthesis; echinenone and zeaxanthin biosynthesis (Synechocystis); echinocandin B biosynthesis; epoxypseudoisoeugenol-2-methylbutanoate biosynthesis; ergotamine biosynthesis; ethionamide activation; flaviolin dimer and mompain biosynthesis; fluorene degradation I; fluorene degradation II; fungal bioluminescence; fusarin C biosynthesis; ibotenate and muscimol biosynthesis; indole degradation to anthranil and anthranilate; indole-3-acetate biosynthesis II; indole-3-acetate degradation I; indole-3-acetate degradation II; isopimaric acid biosynthesis; kauralexin biosynthesis; levopimaric acid biosynthesis; limonene degradation III (to perillate); linear furanocoumarin biosynthesis; lyngbyatoxin biosynthesis; m-cresol degradation; mithramycin biosynthesis; mycinamicin biosynthesis; neoabietic acid biosynthesis; nostoxanthin biosynthesis; notoamide C and D biosynthesis; nystatin biosynthesis; oleandomycin biosynthesis; oryzalide A biosynthesis; palustric acid biosynthesis; paspaline biosynthesis; pederin biosynthesis; picolinate degradation; plastoquinol-9 biosynthesis II; poly-hydroxy fatty acids biosynthesis; polymethylated quercetin glucoside biosynthesis I - quercetin series (Chrysosplenium); polymethylated quercetin glucoside biosynthesis II - quercetagetin series (Chrysosplenium); pterocarpan phytoalexins modification (maackiain, medicarpin, pisatin, phaseollin); pyrrolnitrin biosynthesis; quinolinone B biosynthesis; quinoxaline-2-carboxylate biosynthesis; rosamicin biosynthesis; salicortin biosynthesis; sitosterol degradation to androstenedione; solasodine and soladulcidine biosynthesis; stephacidin A biosynthesis; stipitatate biosynthesis; superpathway of ergotamine biosynthesis; toluene degradation to benzoate; triethylamine degradation; tropane alkaloids biosynthesis; tryptoquialanine biosynthesis; ubiquinol-6 biosynthesis (late decarboxylation); ubiquinol-6 biosynthesis from 4-aminobenzoate (yeast); viridicatumtoxin biosynthesis; yatein biosynthesis II; zeaxanthin biosynthesis